WARS: innate immunity interactions
Curated in InnateDB. Organism: Homo sapiens.

ISG15 interacts with WARS (physical association). affinity chromatography technology, PMID 16009940; unspecified method, epithelial cell, cervical cancer cell line, PMID 16009940